Transport systems of one family in the Transporter Classification Database (Putative transport proteins).

Uncharacterized protein of 396 aas and 6 TMSs.
  Example: UP of Lokiarchaeum sp. GC14_75
  Protein: KKK43160 - KKK43160.1 hypothetical protein Lokiarch_29350 - Lokiarchaeum sp. GC14_75 - 6 TMS

Uncharacterized protein of 370 aas and 6 TMSs.
  Example: UP of Candidatus Heimdallarchaeota archaeon
  Protein: PWI47043.1 - hypothetical protein CEE45_13800 - Candidatus Heimdallarchaeota archaeon B3-JM-08 - 7 TMS

Uncharacterized protein of 285 aas and 4 N-terminal TMSs.
  Example: UP of Anaerolineaceae bacterium (subsurface metagenome) [Bacteria, Chloroflexota]
  Protein: RJQ44302.1 - hypothetical protein C4545_01595 - Anaerolineaceae bacterium - 4 TMS

Together, these records describe The Uncharacterized Archaeal/Bacterial 4 - 6 TMS Protein (UABP) Family (TC 9.B.301).